secretoglobin family 2B
KEGG ortholog K25468
Symbol: SCGB2B

[Genes in model organisms]
  Homo sapiens (human): SCGB2B2
